EC 2.6.1.48: 5-aminovalerate transaminase

Reaction catalysed:
- 5-aminopentanoate + 2-oxoglutarate = 5-oxopentanoate + L-glutamate
Other names: 5-aminovalerate aminotransferase; delta-aminovalerate aminotransferase; delta-aminovalerate transaminase
Class: Transferases (EC 2.-.-.-) > Transferring nitrogenous groups (EC 2.6.-.-) > Transaminases (EC 2.6.1.-)
Rhea reactions: 5-aminopentanoate + 2-oxoglutarate = 5-oxopentanoate + L-glutamate (RHEA:10212)
Cofactors recorded on its proteins: pyridoxal 5'-phosphate (3)
Pathways recorded on its proteins:
- Amino-acid degradation; 4-aminobutanoate degradation (1)
- Amino-acid degradation (1)

Swiss-Prot proteins (3 in 3 organisms):
- Escherichia coli (strain K12): gabT (P22256)
- Pseudomonas aeruginosa (strain ATCC 15692 / DSM 22644 / CIP 104116 / JCM 14847 / LMG 12228 / 1C / PRS 101 / PAO1): davT (Q9I6M4)
- Pseudomonas putida (strain ATCC 47054 / DSM 6125 / CFBP 8728 / NCIMB 11950 / KT2440): davT (Q88RB9)
